Pathway figure: Mutant epidermal growth factor receptor, EGFRvIII, promotes cell survival and proliferation by preferential signaling through the phosphotidyinositol-3-kinase (PI3K) pathway
Paper: Epidermal Growth Factor Receptor Targeted Therapy of Squamous Cell Carcinoma of the Head and Neck. Mark E. Sharafinski, et al. Head Neck. ;32(10):1412-1421. PMC2946515, F3
Automatic matches of the figure's words to Homo sapiens gene names (unchecked): EGF, MTOR, EGFR

Caption: The mutant epidermal growth factor receptor, EGFRvIII, promotes cell survival and proliferation by preferential signaling through the phosphotidyinositol-3-kinase (PI3K) pathway. The wild-type receptor utilizes both the PI3K pathway and the Ras-Raf-MEK pathway. Downstream effectors of both pathways further promote cell survival via inhibition of apoptosis.
